MNXR166456: limonene 1,2-monooxygenase

Reaction: NADH + (4S)-limonene + H(+) + O2 = limonene 1,2-epoxide + NAD(+) + H2O
Mass and charge balanced.
Compounds:
- NADH (MNXM10; chebi:57945), C21H27N7O14P2, charge -2, SMILES NC(=O)C1=CN([C@@H]2O[C@H](COP(=O)([O-])OP(=O)([O-])OC[C@H]3O[C@@H](N4C=NC5=C4N=CN=C5N)[C@H](O)[C@@H]3O)[C@@H](O)[C@H]2O)C=CC1
- (4S)-limonene (MNXM1372148; chebi:15383), C10H16, charge 0, SMILES C=C(C)[C@@H]1CC=C(C)CC1
- H(+) (MNXM1; mnx:PROTON), H, charge 1, SMILES [H+]
- O2 (MNXM735438; chebi:15379), O2, charge 0, SMILES O=O
- limonene 1,2-epoxide (MNXM726912; chebi:16431), C10H16O, charge 0, SMILES C=C(C)C1CCC2(C)OC2C1
- NAD(+) (MNXM8; chebi:57540), C21H26N7O14P2, charge -1, SMILES NC(=O)C1=CC=C[N+]([C@@H]2O[C@H](COP(=O)([O-])OP(=O)([O-])OC[C@H]3O[C@@H](N4C=NC5=C4N=CN=C5N)[C@H](O)[C@@H]3O)[C@@H](O)[C@H]2O)=C1
- H2O (WATER; mnx:WATER), H2O, charge 0, SMILES [H]O[H]
EC numbers: 1.14.13.107 (limonene 1,2-monooxygenase)

The same reaction in each source database:
- Rhea 26089: (4S)-limonene + NADH + O2 + H(+) = limonene 1,2-epoxide + NAD(+) + H2O
